CTR9: pathway-derived functional interactions
Reactome functional interaction network. Organism: Homo sapiens.

CTR9 is acted on by [expression control] GABPA.
CTR9 is functionally linked, without direction, to [same complex, shared input] AFF4, CCNH, CCNK, CCNT1, CCNT2, CDK7, CDK9, CTDP1, EAF1, EAF2, ELL, ELOA, ELOA2, ELOB, ELOC, ERCC2, ERCC3, GTF2F1, GTF2F2, GTF2H1, GTF2H2, GTF2H3, GTF2H4, GTF2H5, H2BC1, H2BC11, H2BC12, H2BC13, H2BC14, H2BC15, H2BC17, H2BC3, H2BC4, H2BC5, H2BC9, IWS1, MLLT1, MLLT3, MNAT1, NELFA, NELFB, NELFCD, NELFE, POLR2A, POLR2B, POLR2C, POLR2D, POLR2E, POLR2F, POLR2G, POLR2H, POLR2I, POLR2J, POLR2K, POLR2L, RNF20, RNF40, RPS27A, SSRP1, SUPT16H, SUPT4H1, SUPT5H, SUPT6H, TCEA1, UBA52, UBB, UBC, UBE2A, UBE2B, WAC.
CTR9 is functionally linked, without direction, to [same complex] CDC73, LEO1, PAF1, RTF1, SKIC8.